PNPO (Homo sapiens): relations recorded in Comparative Toxicogenomics Database
This database curates links between chemicals and genes. Its gene-to-gene pairs are inferred by rule, often only because both genes are linked to the same chemical, so the cited papers may not show a direct effect.

PNPO has its expression controlled by NOG [PMID 27188386].
PNPO has its state changed by OGA.
PNPO is affected by 2,3,7,8-tetrachlorodibenzodioxine [PMID 28681081]; CGP 52608 [PMID 28238834]; Copper [PMID 20971185]; FR900359 [PMID 37730182]; Resveratrol [PMID 23724044]; aflatoxin B1 [PMID 20106945]; aristolochic acid A [PMID 33212167]; benzo[a]pyrene [PMID 20064835, 32234424]; cadmium dichloride [PMID 24527689]; caffeine [PMID 35688186]; calycosin [PMID 24455688]; cisplatin [PMID 27392435]; cobalt dichloride [PMID 19320972, 24386269]; cyclosporin A [PMID 20106945, 25562108]; dicrotophos [PMID 28302478]; dorsomorphin [PMID 27188386]; entinostat [PMID 27188386]; enzyme inhibitor [PMID 23301498]; ivermectin [PMID 32959892]; lead(0) [PMID 28903495]; methyl methanesulfonate [PMID 23649840]; ozone [PMID 35430440]; paracetamol [PMID 29067470]; sunitinib [PMID 31533062]; tris(2-butoxyethyl) phosphate [PMID 29024780].
PNPO is affected by urethane [PMID 28818685]; valproic acid [PMID 21427059, 23179753, 25979313, 26272509, 27188386].
PNPO is in a complex with AHRR; RORA.